all-trans-4-hydroxyretinol + NAD(+) = all-trans-4-hydroxyretinal + NADH + H(+)
Rhea reaction RHEA:55936

Left side:
- all-trans-4-hydroxyretinol: CHEBI:132259; formula C20H30O2, charge 0; SMILES CC1=C(/C=C/C(C)=C/C=C/C(C)=C/CO)C(C)(C)CCC1O
- NAD(+) [NAD(1−)]: CHEBI:57540; formula C21H26N7O14P2, charge -1; SMILES NC(=O)c1ccc[n+]([C@@H]2O[C@H](COP(=O)([O-])OP(=O)([O-])OC[C@H]3O[C@@H](n4cnc5c(N)ncnc54)[C@H](O)[C@@H]3O)[C@@H](O)[C@H]2O)c1
Right side:
- all-trans-4-hydroxyretinal: CHEBI:139346; formula C20H28O2, charge 0; SMILES CC1=C(/C=C/C(C)=C/C=C/C(C)=C/C=O)C(C)(C)CCC1O
- NADH [NADH(2−)]: CHEBI:57945; formula C21H27N7O14P2, charge -2; SMILES NC(=O)C1=CN([C@@H]2O[C@H](COP(=O)([O-])OP(=O)([O-])OC[C@H]3O[C@@H](n4cnc5c(N)ncnc54)[C@H](O)[C@@H]3O)[C@@H](O)[C@H]2O)C=CC1
- H(+) [hydron]: CHEBI:15378; formula H, charge 1; SMILES [H+]
Reaction SMILES (left to right): CC1=C(/C=C/C(C)=C/C=C/C(C)=C/CO)C(C)(C)CCC1O.NC(=O)C1=CC=C[N+]([C@@H]2O[C@H](COP(=O)([O-])OP(=O)([O-])OC[C@H]3O[C@@H](N4C=NC5=C4N=CN=C5N)[C@H](O)[C@@H]3O)[C@@H](O)[C@H]2O)=C1>>[H]C(=O)/C=C(C)/C=C/C=C(C)/C=C/C1=C(C)C(O)CCC1(C)C.NC(=O)C1=CN([C@@H]2O[C@H](COP(=O)([O-])OP(=O)([O-])OC[C@H]3O[C@@H](N4C=NC5=C4N=CN=C5N)[C@H](O)[C@@H]3O)[C@@H](O)[C@H]2O)C=CC1.[H+]
Status: approved, chemically balanced.
Gene Ontology function: GO:0004022 alcohol dehydrogenase (NAD+) activity
Specific form of: a primary alcohol + NAD(+) = an aldehyde + NADH + H(+) (RHEA:10736)

Enzymes curated in Swiss-Prot (6 proteins, 5 organisms):
- Homo sapiens (Human): ADH1B, Alcohol dehydrogenase 1B (P00325; physiological direction left-to-right; experimental; PMID:15369820); ADH7, All-trans-retinol dehydrogenase [NAD(+)] ADH7 (P40394; physiological direction left-to-right; experimental; PMID:15369820)
- Mus musculus (Mouse): Adh7, All-trans-retinol dehydrogenase [NAD(+)] ADH7 (Q64437; physiological direction left-to-right; by similarity)
- Pan troglodytes (Chimpanzee): ADH1B, Alcohol dehydrogenase 1B (Q5R1W2; physiological direction left-to-right; by similarity)
- Papio hamadryas (Hamadryas baboon): ADH1B, Alcohol dehydrogenase 1B (P14139; physiological direction left-to-right; by similarity)
- Rattus norvegicus (Rat): Adh7, All-trans-retinol dehydrogenase [NAD(+)] ADH7 (P41682; physiological direction left-to-right; by similarity)

Literature: PMID:15369820
